KW2449-resistant FLT3 mutants

Organism: Homo sapiens
Source: Reactome R-HSA-9702569

Part of: Drug resistance of FLT3 mutants

KW-2449 is a second generation, type I aurora kinase and FLT3 tyrosine kinase inhibitor, Despite effectiveness against a number of FLT3 mutant alleles, it has been withdrawn from development due to poor pharmacodynamics (reviewed in Larrosa-Garcia and Baer, 2017; Kazi and Roonstrand, 2019). This pathway describes FLT3 mutants that are resistant to inhibition by KW-2449.
Evidence (PubMed): 28576946, 31066629

Steps:

Step 1. KW2449-resistant FLT3 mutants don't bind KW2449
The following FLT3 mutants are resistant to inhibition by KW-2449:
FLT3 D835Y (Nguyen et al, 2017; note, Shiotsu et al, 2009 report D835Y as sensitive to KW-2449)
Failed reaction: it does not take place, and no products form. Normal inputs: KW2449-resistant FLT3 mutants [plasma membrane] + KW-2449 [cytosol]
Where:
  KW2449-resistant FLT3 mutants = any of FLT3 Y842C dimer, FLT3 F691L dimer, FLT3 D835Y dimer
  FLT3 Y842C dimer = complex of 2 FLT3 Y842C
  FLT3 F691L dimer = complex of 2 FLT3 F691L
  FLT3 D835Y dimer = complex of 2 FLT3 D835Y
  KW-2449 = KW-2449 [Guide to Pharmacology:5691]
Evidence (PubMed): 28077790, 19541823

Participating genes (1): FLT3